Regulator: mianserin
Type: chemical
Organism: Homo sapiens
Identifier: CHEBI:51137

Targets:
mianserin (chemical) down-regulates the activity of HTR2B by chemical inhibition. PMID 9459568